Caption: Compounds that are proximal metabolites in the catecholamine biosynthetic pathway accumulate to supranormal levels whereas distal metabolites are lower than normal. DOPA: dihydroxyphenylalanine; DOPAC: dihydroxyphenylacetic acid; DBH: dopamine beta hydroxylase: DHPG: dihydroxyphenylglycol
Paper: Diagnosis of Copper Transport Disorders. Lisbeth B. Møller, et al. Curr Protoc Hum Genet. ;CHAPTER:Unit17.9-Unit17.9. PMC3156244, F1
Pathway figure: Diagnosis of Copper Transport Disorders
